BioModels BIOMD0000000537: Dwivedi2014 - Crohns IL6 Disease model - Anti-IL6R Antibody (part 1 of 2)

Organism: Homo sapiens
Publication: PMID 24402116
Annotated as: Reactome REACT_27307.1, DOID:8778, GO:0004915, GO:0007259

Dwivedi2014 - Crohns IL6 Disease model - Anti-IL6R Antibody
This model is comprised of four models:
[BIOMD0000000534] Healthy Volunteer model
[BIOMD0000000535] Crohn's Disease - IL-6 Antibody
[BIOMD0000000536] Crohn's Disease - sgp130FC
[BIOMD0000000537] Crohn's Disease - IL-6Ra Antibody
Possible avenues for Interleukin-6 (IL-6) inhibition in treating Crohn's disease are compared here. Each model refers to separate ligands. The system simulates differential activity of the ligands on the signalling of IL-6. This affects Signal Transducer and Activator of Transcription 3 (STAT3) activity on the production of biomarker C-Reactive Protein (CRP) expression.
Figures referring to this Crohn's Disease model are 3a, 4d, 4e, 4f and 5b.
This model is described in the article:
A multiscale model of interleukin-6-mediated immune regulation in Crohn's disease and its application in drug discovery and development.
Dwivedi G, Fitz L, Hegen M, Martin SW, Harrold J, Heatherington A, Li C.
CPT Pharmacometrics Syst Pharmacol 2014; 3: e89
Abstract:
In this study, we have developed a multiscale systems model of interleukin (IL)-6-mediated immune regulation in Crohn's disease, by integrating intracellular signaling with organ-level dynamics of pharmacological markers underlying the disease. This model was linked to a general pharmacokinetic model for therapeutic monoclonal antibodies and used to comparatively study various biotherapeutic strategies targeting IL-6-mediated signaling in Crohn's disease. Our work illustrates techniques to develop mechanistic models of disease biology to study drug-system interaction. Despite a sparse training data set, predictions of the model were qualitatively validated by clinical biomarker data from a pilot trial with tocilizumab. Model-based analysis suggests that strategies targeting IL-6, IL-6R?, or the IL-6/sIL-6R? complex are less effective at suppressing pharmacological markers of Crohn's than dual targeting the IL-6/sIL-6R? complex in addition to IL-6 or IL-6R?. The potential value of multiscale system pharmacology modeling in drug discovery and development is also discussed.CPT: Pharmacometrics & Systems Pharmacology (2014) 3, e89; doi:10.1038/psp.2013.64; advance online publication 8 January 2014.

Compartments: serum (size 1) BTO:0001239; liver (size 1) BTO:0000759; gut (size 1) BTO:0000545; peripheral (size 1) GO:0005615

Species
- IL6 [serum]: symbol mwf626e95e_543f_41e4_aad4_c6bf60ab345b; initial 0.000435629; UniProt P05231 IL6
- sgp130 [serum]: symbol mwbbbce920_e8dd_4320_9386_fc94bfb2fc99; initial 3.9; PR:000001868
- sR_IL6_sgp130 [serum]: symbol mw810ff751_fa4e_4143_bd50_169b3e325e1e; initial 0.0874061; UniProt P08887 IL6R; UniProt P05231 IL6; PR:000001868
- CRP [serum]: symbol mw114aa90f_5f5b_4fe8_9406_361c8489b6a1; initial 221.064; UniProt P02741 CRP
- sR [serum]: symbol mw30ae63db_6cd3_4b6f_93ad_3350cd360bcc; initial 4.25351; UniProt P08887 IL6R
- sR_IL6 [serum]: symbol mw03db56ac_8dc6_4931_ae82_fef706d2ee3d; initial 0.00109424; UniProt P08887 IL6R; UniProt P05231 IL6
- Ab [serum]: symbol mwf345ed7a_0622_403c_b816_c8749a2c9ded; initial 2.38182e-29; FMA:62871; CHEBI:52217
- Ab_sR [serum]: symbol mw1da111f2_a036_4392_8512_015005bdcbb7; initial 6.10439e-26; UniProt P08887 IL6R; FMA:62871
- Ab_sR_IL6 [serum]: symbol mw9947742a_0e4b_4636_9a4b_b6eef2a8f6ac; initial -7.41331e-29; UniProt P08887 IL6R; UniProt P05231 IL6; FMA:62871
- CRP Suppression (%) [serum]: symbol CRP_Suppression___; initial 0; fixed; UniProt P02741 CRP
- CRP (% of baseline) [serum]: symbol CRP____of_baseline; initial 100; fixed; UniProt P02741 CRP
- gp130 [liver]: symbol mw80848184_e2dd_47ce_86d7_7a21479342bd; initial 0.388959; PR:000001868
- R_IL6_gp130 [liver]: symbol mwd2d9d93a_3bd1_4f17_bac1_baba9ef2d55a; initial 6.59936e-05; UniProt P08887 IL6R; UniProt P05231 IL6; PR:000001868
- sR_IL6 [liver]: symbol mw4638f126_8cb8_4021_ab41_6ae195743ba0; initial 0.000976165; UniProt P08887 IL6R; UniProt P05231 IL6
- R [liver]: symbol mw10315fa3_6f13_4618_bda8_a8694bd3c374; initial 0.438236; UniProt P08887 IL6R
- IL6 [liver]: symbol mw0adf3eb4_a196_4c48_b10d_4e9e9faaf9e1; initial 0.000725666; UniProt P05231 IL6
- R_IL6 [liver]: symbol mw7d86cc23_a1af_44c3_bdb9_71e9b1bb2a83; initial 1.60037e-05; UniProt P08887 IL6R; UniProt P05231 IL6
- Ractive [liver]: symbol mw0eb6c959_d408_45a0_a450_928b8c5876bb; initial 0.765416; UniProt P08887 IL6R; UniProt P05231 IL6; PR:000001868
- STAT3 [liver]: symbol mw42054cd7_17af_46da_970c_7f99151906ad; initial 0.777537; PR:000002089
- pSTAT3 [liver]: symbol mw39c2e431_fdc3_4964_be29_6ca856620b1b; initial 9.22246; PR:000002089
- CRP [liver]: symbol mwd5313618_89eb_4c8c_bc82_66f10f966349; initial 158.326; fixed; UniProt P02741 CRP
- sR [liver]: symbol mw2e464cf3_a09c_4b7c_9f3c_06720016a48e; initial 6.08705; UniProt P08887 IL6R
- CRPExtracellular [liver]: symbol mw36ea78c1_ed71_4def_96d3_857a442d7195; initial 409.775; UniProt P02741 CRP
- sgp130 [liver]: symbol mw147d30ec_478e_4090_b496_128a131d29eb; initial 5.5897; PR:000001868
- sR_IL6_sgp130 [liver]: symbol mwab41493c_6349_45f1_a226_3030cfed0e06; initial 0.116344; UniProt P05231 IL6; UniProt P08887 IL6R; PR:000001868
- Ab_sR [liver]: symbol mwf405687b_7401_44ec_a0d6_4a2b35c13e8a; initial 8.61619e-26; UniProt P08887 IL6R; FMA:62871
- Ab [liver]: symbol mw3667a5e1_02c9_44a0_acb4_b0431faa822d; initial 2.20021e-29; FMA:62871
- Ab_R [liver]: symbol mw772cbf20_3fc1_4800_ae59_77884f1ae333; initial 2.03372e-27; UniProt P08887 IL6R; FMA:62871
- Ab_sR_IL6 [liver]: symbol mw2ba2b802_9f07_4f4d_94c6_24c8de1a95cf; initial -3.07793e-29; UniProt P05231 IL6; UniProt P08887 IL6R; FMA:62871
- sR_IL6 [gut]: symbol mw7becb5fe_8da8_4285_a821_0d77ad811b62; initial 0.00130682; UniProt P05231 IL6; UniProt P08887 IL6R
- gp130 [gut]: symbol mw8c9107e6_f51d_442d_b2dc_2bfdbb8482ca; initial 0.374963; PR:000001868
- R_IL6_gp130 [gut]: symbol mw824bc3d4_1ac3_4912_9b51_8f14ff1c96b9; initial 8.4489e-05; UniProt P05231 IL6; UniProt P08887 IL6R; PR:000001868
- Ractive [gut]: symbol mw6cce2109_0e32_4dd9_98ec_41173e8ef07d; initial 0.980273; UniProt P05231 IL6; UniProt P08887 IL6R; PR:000001868
- STAT3 [gut]: symbol mw2b255f94_8018_4b99_bde8_918eeac45446; initial 0.610636; PR:000002089
- pSTAT3 [gut]: symbol mw48867e93_f170_44e8_ac7a_185b23e1bf3b; initial 9.38936; PR:000002089
- geneProduct [gut]: symbol mw0083d743_836f_4238_a17f_4602193d5bc0; initial 159.804; fixed
- sR [gut]: symbol mwd31f52cc_04e7_40e0_885f_c7b2d9e62215; initial 6.06411; UniProt P08887 IL6R
- IL6 [gut]: symbol mw2c9b0499_3325_4394_8af3_bbf653a944a0; initial 0.0093482; UniProt P05231 IL6
- sgp130 [gut]: symbol mwd65b5b39_dc1b_4e77_a999_67277a880e5e; initial 5.56974; PR:000001868
- sR_IL6_sgp130 [gut]: symbol mw6335d5d7_c7b0_4bc0_b883_f7ee4915c2c3; initial 0.136304; UniProt P08887 IL6R; UniProt P05231 IL6; PR:000001868
- Ab [gut]: symbol mwf7796221_1fea_4274_a93e_c00adbf5778c; initial 2.15879e-29; FMA:62871
- Ab_sR [gut]: symbol mw5d764bb8_5693_4ac8_9557_f65992cc5eb0; initial 2.6206e-26; UniProt P08887 IL6R; FMA:62871
- Ab_sR_IL6 [gut]: symbol mwedc1bc00_adf7_4144_a1c2_7dc1a9565dc2; initial -1.20917e-28; UniProt P08887 IL6R; UniProt P05231 IL6; FMA:62871
- Ab [peripheral]: symbol mwbc2f5464_81e5_43fd_8b39_f5a2756af72f; initial 1.67921e-29; FMA:62871

Reactions
1. reaction_1: sR [serum] + IL6 [serum] <=> sR_IL6 [serum]
   modifiers: sR_IL6 [serum], sR [serum], IL6 [serum]
   rate = mw53ffe9e6_beef_45c4_90a5_a79197ed506e * Function_for_reaction_1(kRLOff, kRLOn, mw03db56ac_8dc6_4931_ae82_fef706d2ee3d, mw30ae63db_6cd3_4b6f_93ad_3350cd360bcc, mw53ffe9e6_beef_45c4_90a5_a79197ed506e, mwf626e95e_543f_41e4_aad4_c6bf60ab345b)
2. reaction_2: sR_IL6 [serum] + sgp130 [serum] <=> sR_IL6_sgp130 [serum]
   modifiers: sR_IL6 [serum], sR_IL6_sgp130 [serum], sgp130 [serum]
   rate = mw53ffe9e6_beef_45c4_90a5_a79197ed506e * Function_for_reaction_2(kgp130Off, kgp130On, mw03db56ac_8dc6_4931_ae82_fef706d2ee3d, mw53ffe9e6_beef_45c4_90a5_a79197ed506e, mw810ff751_fa4e_4143_bd50_169b3e325e1e, mwbbbce920_e8dd_4320_9386_fc94bfb2fc99)
3. reaction_3: (nothing) => IL6 [serum]
   rate = mw53ffe9e6_beef_45c4_90a5_a79197ed506e * Function_for_reaction_3(kIL6Synth, mw53ffe9e6_beef_45c4_90a5_a79197ed506e)
4. reaction_4: IL6 [serum] => (nothing)
   modifier: IL6 [serum]
   rate = mw53ffe9e6_beef_45c4_90a5_a79197ed506e * Function_for_reaction_4(kIL6Decay, mw53ffe9e6_beef_45c4_90a5_a79197ed506e, mwf626e95e_543f_41e4_aad4_c6bf60ab345b)
5. reaction_5: CRP [serum] => (nothing)
   modifier: CRP [serum]
   rate = mw53ffe9e6_beef_45c4_90a5_a79197ed506e * Function_for_reaction_5(kCRPDecay, mw114aa90f_5f5b_4fe8_9406_361c8489b6a1, mw53ffe9e6_beef_45c4_90a5_a79197ed506e)
6. reaction_6: sR_IL6 [liver] + gp130 [liver] <=> R_IL6_gp130 [liver]
   modifiers: sR_IL6 [liver], gp130 [liver], R_IL6_gp130 [liver]
   rate = mw88ca8d9a_f5cf_41bf_9d9d_fc48f6e1a19e * Function_for_reaction_6(kgp130Off, kgp130On, mw4638f126_8cb8_4021_ab41_6ae195743ba0, mw80848184_e2dd_47ce_86d7_7a21479342bd, mw88ca8d9a_f5cf_41bf_9d9d_fc48f6e1a19e, mwd2d9d93a_3bd1_4f17_bac1_baba9ef2d55a)
7. reaction_7: R [liver] + IL6 [liver] <=> R_IL6 [liver]
   modifiers: IL6 [liver], R [liver], R_IL6 [liver]
   rate = mw88ca8d9a_f5cf_41bf_9d9d_fc48f6e1a19e * Function_for_reaction_7(kRLOff, kRLOn, mw0adf3eb4_a196_4c48_b10d_4e9e9faaf9e1, mw10315fa3_6f13_4618_bda8_a8694bd3c374, mw7d86cc23_a1af_44c3_bdb9_71e9b1bb2a83, mw88ca8d9a_f5cf_41bf_9d9d_fc48f6e1a19e)
8. reaction_8: R_IL6 [liver] + gp130 [liver] <=> R_IL6_gp130 [liver]
   modifiers: R_IL6 [liver], gp130 [liver], R_IL6_gp130 [liver]
   rate = mw88ca8d9a_f5cf_41bf_9d9d_fc48f6e1a19e * Function_for_reaction_8(kgp130Off, kgp130On, mw7d86cc23_a1af_44c3_bdb9_71e9b1bb2a83, mw80848184_e2dd_47ce_86d7_7a21479342bd, mw88ca8d9a_f5cf_41bf_9d9d_fc48f6e1a19e, mwd2d9d93a_3bd1_4f17_bac1_baba9ef2d55a)
9. reaction_16: R_IL6_gp130 [liver] => Ractive [liver]
   modifier: R_IL6_gp130 [liver]
   rate = mw88ca8d9a_f5cf_41bf_9d9d_fc48f6e1a19e * Function_for_reaction_16(kRAct, mw88ca8d9a_f5cf_41bf_9d9d_fc48f6e1a19e, mwd2d9d93a_3bd1_4f17_bac1_baba9ef2d55a)
10. reaction_9: STAT3 [liver] + Ractive [liver] => pSTAT3 [liver] + Ractive [liver]
   modifiers: Ractive [liver], STAT3 [liver]
   rate = mw88ca8d9a_f5cf_41bf_9d9d_fc48f6e1a19e * Function_for_reaction_9(mw0eb6c959_d408_45a0_a450_928b8c5876bb, mw42054cd7_17af_46da_970c_7f99151906ad, mw88ca8d9a_f5cf_41bf_9d9d_fc48f6e1a19e, mw9442cd0e_4d7c_4ba6_a695_f84919bdf569, mwe8fc1900_f07d_468b_b5c8_15400a583c3d)
11. reaction_10: pSTAT3 [liver] => STAT3 [liver]
   modifier: pSTAT3 [liver]
   rate = mw88ca8d9a_f5cf_41bf_9d9d_fc48f6e1a19e * Function_for_reaction_10(mw39c2e431_fdc3_4964_be29_6ca856620b1b, mw88ca8d9a_f5cf_41bf_9d9d_fc48f6e1a19e, mwd36b0261_2480_4cab_9222_2cf8fb0e65dc, mwfd291862_195f_4979_94b5_b4e5ae1b7d52)
12. reaction_15: R [liver] => (nothing)
   modifier: R [liver]
   rate = mw88ca8d9a_f5cf_41bf_9d9d_fc48f6e1a19e * Function_for_reaction_15(kRdeg, mw10315fa3_6f13_4618_bda8_a8694bd3c374, mw88ca8d9a_f5cf_41bf_9d9d_fc48f6e1a19e)
13. reaction_11: R_IL6 [liver] => (nothing)
   modifier: R_IL6 [liver]
   rate = mw88ca8d9a_f5cf_41bf_9d9d_fc48f6e1a19e * Function_for_reaction_11(kRint, mw7d86cc23_a1af_44c3_bdb9_71e9b1bb2a83, mw88ca8d9a_f5cf_41bf_9d9d_fc48f6e1a19e)
14. reaction_12: R_IL6_gp130 [liver] => (nothing)
   modifier: R_IL6_gp130 [liver]
   rate = mw88ca8d9a_f5cf_41bf_9d9d_fc48f6e1a19e * Function_for_reaction_12(kRint, mw88ca8d9a_f5cf_41bf_9d9d_fc48f6e1a19e, mwd2d9d93a_3bd1_4f17_bac1_baba9ef2d55a)
15. reaction_13: Ractive [liver] => (nothing)
   modifier: Ractive [liver]
   rate = mw88ca8d9a_f5cf_41bf_9d9d_fc48f6e1a19e * Function_for_reaction_13(mw0eb6c959_d408_45a0_a450_928b8c5876bb, mw88ca8d9a_f5cf_41bf_9d9d_fc48f6e1a19e, mwf44f7f27_5bb1_4c7f_8964_560fa5e1743a)
16. reaction_14: (nothing) => R [liver]
   rate = mw88ca8d9a_f5cf_41bf_9d9d_fc48f6e1a19e * Function_for_reaction_14(kRsynth, mw88ca8d9a_f5cf_41bf_9d9d_fc48f6e1a19e)
17. reaction_41: sR_IL6 [gut] + gp130 [gut] <=> R_IL6_gp130 [gut]
   modifiers: sR_IL6 [gut], R_IL6_gp130 [gut], gp130 [gut]
   rate = mwe9501423_9fb4_494b_b5b6_288f3fcb17b5 * Function_for_reaction_41(kgp130Off, kgp130On, mw7becb5fe_8da8_4285_a821_0d77ad811b62, mw824bc3d4_1ac3_4912_9b51_8f14ff1c96b9, mw8c9107e6_f51d_442d_b2dc_2bfdbb8482ca, mwe9501423_9fb4_494b_b5b6_288f3fcb17b5)
18. reaction_46: R_IL6_gp130 [gut] => Ractive [gut]
   modifier: R_IL6_gp130 [gut]
   rate = mwe9501423_9fb4_494b_b5b6_288f3fcb17b5 * Function_for_reaction_46(kRAct, mw824bc3d4_1ac3_4912_9b51_8f14ff1c96b9, mwe9501423_9fb4_494b_b5b6_288f3fcb17b5)
19. reaction_42: STAT3 [gut] + Ractive [gut] => pSTAT3 [gut] + Ractive [gut]
   modifiers: STAT3 [gut], Ractive [gut]
   rate = mwe9501423_9fb4_494b_b5b6_288f3fcb17b5 * Function_for_reaction_42(mw2b255f94_8018_4b99_bde8_918eeac45446, mw6cce2109_0e32_4dd9_98ec_41173e8ef07d, mw9442cd0e_4d7c_4ba6_a695_f84919bdf569, mwe8fc1900_f07d_468b_b5c8_15400a583c3d, mwe9501423_9fb4_494b_b5b6_288f3fcb17b5)
20. reaction_43: pSTAT3 [gut] => STAT3 [gut]
   modifier: pSTAT3 [gut]
   rate = mwe9501423_9fb4_494b_b5b6_288f3fcb17b5 * Function_for_reaction_43(mw48867e93_f170_44e8_ac7a_185b23e1bf3b, mwd36b0261_2480_4cab_9222_2cf8fb0e65dc, mwe9501423_9fb4_494b_b5b6_288f3fcb17b5, mwfd291862_195f_4979_94b5_b4e5ae1b7d52)
21. reaction_44: R_IL6_gp130 [gut] => (nothing)
   modifier: R_IL6_gp130 [gut]
   rate = mwe9501423_9fb4_494b_b5b6_288f3fcb17b5 * Function_for_reaction_44(kRint, mw824bc3d4_1ac3_4912_9b51_8f14ff1c96b9, mwe9501423_9fb4_494b_b5b6_288f3fcb17b5)
22. reaction_45: Ractive [gut] => (nothing)
   modifier: Ractive [gut]
   rate = mwe9501423_9fb4_494b_b5b6_288f3fcb17b5 * Function_for_reaction_45(mw6cce2109_0e32_4dd9_98ec_41173e8ef07d, mwe9501423_9fb4_494b_b5b6_288f3fcb17b5, mwf44f7f27_5bb1_4c7f_8964_560fa5e1743a)
23. mwb675e13a_26c0_4b18_a8c3_0f5a62090ba4: Ractive [liver] => R_IL6_gp130 [liver]
   modifier: Ractive [liver]
   rate = mw88ca8d9a_f5cf_41bf_9d9d_fc48f6e1a19e * Function_for_mwb675e13a_26c0_4b18_a8c3_0f5a62090ba4(mw0eb6c959_d408_45a0_a450_928b8c5876bb, mw1667a8e0_9d20_4e59_ba51_596148aba787, mw88ca8d9a_f5cf_41bf_9d9d_fc48f6e1a19e, mwfcf06900_5f2f_4bb3_bb1f_12023612b8a8)
24. mw64df7c9e_35da_4c7f_be56_c5dabfb060b6: Ractive [gut] => R_IL6_gp130 [gut]
   modifier: Ractive [gut]
   rate = mwe9501423_9fb4_494b_b5b6_288f3fcb17b5 * Function_for_mw64df7c9e_35da_4c7f_be56_c5dabfb060b6(mw1667a8e0_9d20_4e59_ba51_596148aba787, mw6cce2109_0e32_4dd9_98ec_41173e8ef07d, mwe9501423_9fb4_494b_b5b6_288f3fcb17b5, mwfcf06900_5f2f_4bb3_bb1f_12023612b8a8)
25. mw391f3b8e_5649_4851_b2e2_782cb3e015b6: (nothing) => gp130 [liver]
   rate = mw88ca8d9a_f5cf_41bf_9d9d_fc48f6e1a19e * Function_for_mw391f3b8e_5649_4851_b2e2_782cb3e015b6(kRsynth, mw88ca8d9a_f5cf_41bf_9d9d_fc48f6e1a19e)
26. mw4a00a3a4_778f_4952_8100_2dc3cc2b7046: gp130 [liver] => (nothing)
   modifier: gp130 [liver]
   rate = mw88ca8d9a_f5cf_41bf_9d9d_fc48f6e1a19e * Function_for_mw4a00a3a4_778f_4952_8100_2dc3cc2b7046(kRdeg, mw80848184_e2dd_47ce_86d7_7a21479342bd, mw88ca8d9a_f5cf_41bf_9d9d_fc48f6e1a19e)
27. mw6db30657_4e56_4c3a_8575_9c67393dde4f: (nothing) => gp130 [gut]
   rate = mwe9501423_9fb4_494b_b5b6_288f3fcb17b5 * Function_for_mw6db30657_4e56_4c3a_8575_9c67393dde4f(kRsynth, mwe9501423_9fb4_494b_b5b6_288f3fcb17b5)
28. mw6f470e13_f0e4_4294_83d8_59dd5670d10c: gp130 [gut] => (nothing)
   modifier: gp130 [gut]
   rate = mwe9501423_9fb4_494b_b5b6_288f3fcb17b5 * Function_for_mw6f470e13_f0e4_4294_83d8_59dd5670d10c(kRdeg, mw8c9107e6_f51d_442d_b2dc_2bfdbb8482ca, mwe9501423_9fb4_494b_b5b6_288f3fcb17b5)
29. mwfb35eca9_7afc_4ba8_a46c_738cab57eb9f: sR [serum] <=> sR [gut]
   modifiers: sR [serum], sR [gut]
   rate = mwc67e1333_079a_4bea_9b4f_0a1b15ddd7bb * mw30ae63db_6cd3_4b6f_93ad_3350cd360bcc - mwce10678d_8197_408c_ad47_1daec8104cd8 * mwd31f52cc_04e7_40e0_885f_c7b2d9e62215
30. mw61d2af92_6da5_41ce_b90e_aa6f430e6ba1: IL6 [serum] <=> IL6 [gut]
   modifiers: IL6 [serum], IL6 [gut]
   rate = mwc67e1333_079a_4bea_9b4f_0a1b15ddd7bb * mwf626e95e_543f_41e4_aad4_c6bf60ab345b - mwce10678d_8197_408c_ad47_1daec8104cd8 * mw2c9b0499_3325_4394_8af3_bbf653a944a0
31. mw4c099d5c_200f_474e_8ec1_59e9223a8afd: sR [gut] + IL6 [gut] <=> sR_IL6 [gut]
   modifiers: IL6 [gut], sR_IL6 [gut], sR [gut]
   rate = mwe9501423_9fb4_494b_b5b6_288f3fcb17b5 * Function_for_mw4c099d5c_200f_474e_8ec1_59e9223a8afd(kRLOff, kRLOn, mw2c9b0499_3325_4394_8af3_bbf653a944a0, mw7becb5fe_8da8_4285_a821_0d77ad811b62, mwd31f52cc_04e7_40e0_885f_c7b2d9e62215, mwe9501423_9fb4_494b_b5b6_288f3fcb17b5)
32. mwbe8567ce_3349_4442_8b12_53cd9bc168e7: sR_IL6 [serum] <=> sR_IL6 [gut]
   modifiers: sR_IL6 [serum], sR_IL6 [gut]
   rate = mwc67e1333_079a_4bea_9b4f_0a1b15ddd7bb * mw03db56ac_8dc6_4931_ae82_fef706d2ee3d - mwce10678d_8197_408c_ad47_1daec8104cd8 * mw7becb5fe_8da8_4285_a821_0d77ad811b62
33. mw12a9fa7e_a273_4c1e_b970_ed33f3a9a705: sR [serum] <=> sR [liver]
   modifiers: sR [serum], sR [liver]
   rate = mwc67e1333_079a_4bea_9b4f_0a1b15ddd7bb * mw30ae63db_6cd3_4b6f_93ad_3350cd360bcc - mwce10678d_8197_408c_ad47_1daec8104cd8 * mw2e464cf3_a09c_4b7c_9f3c_06720016a48e
34. mw1046000b_e1e8_4f6f_82a1_532d2aa793bb: IL6 [serum] <=> IL6 [liver]
   modifiers: IL6 [serum], IL6 [liver]
   rate = mwc67e1333_079a_4bea_9b4f_0a1b15ddd7bb * mwf626e95e_543f_41e4_aad4_c6bf60ab345b - mwce10678d_8197_408c_ad47_1daec8104cd8 * mw0adf3eb4_a196_4c48_b10d_4e9e9faaf9e1
35. mw8e8b65a8_6830_4091_9a40_19645e8fe554: sR_IL6 [serum] <=> sR_IL6 [liver]
   modifiers: sR_IL6 [serum], sR_IL6 [liver]
   rate = mwc67e1333_079a_4bea_9b4f_0a1b15ddd7bb * mw03db56ac_8dc6_4931_ae82_fef706d2ee3d - mwce10678d_8197_408c_ad47_1daec8104cd8 * mw4638f126_8cb8_4021_ab41_6ae195743ba0
36. mwa812f08f_1035_42bd_82d2_72d691308f88: sR [liver] + IL6 [liver] <=> sR_IL6 [liver]
   modifiers: IL6 [liver], sR [liver], sR_IL6 [liver]
   rate = mw88ca8d9a_f5cf_41bf_9d9d_fc48f6e1a19e * Function_for_mwa812f08f_1035_42bd_82d2_72d691308f88(kRLOff, kRLOn, mw0adf3eb4_a196_4c48_b10d_4e9e9faaf9e1, mw2e464cf3_a09c_4b7c_9f3c_06720016a48e, mw4638f126_8cb8_4021_ab41_6ae195743ba0, mw88ca8d9a_f5cf_41bf_9d9d_fc48f6e1a19e)
37. mwab0012ac_e5f2_4904_9893_820fd210402e: CRP [liver] => CRPExtracellular [liver]
   modifier: CRP [liver]
   rate = mw88ca8d9a_f5cf_41bf_9d9d_fc48f6e1a19e * Function_for_mwab0012ac_e5f2_4904_9893_820fd210402e(mw862f1480_c60c_4863_a565_b2c1c77e238e, mw88ca8d9a_f5cf_41bf_9d9d_fc48f6e1a19e, mwd5313618_89eb_4c8c_bc82_66f10f966349)
38. mwcdc24bd4_d9e4_47fe_8300_d222d853111c: CRP [serum] <=> CRPExtracellular [liver]
   modifiers: CRP [serum], CRPExtracellular [liver]
   rate = mwc67e1333_079a_4bea_9b4f_0a1b15ddd7bb * mw114aa90f_5f5b_4fe8_9406_361c8489b6a1 - mwce10678d_8197_408c_ad47_1daec8104cd8 * mw36ea78c1_ed71_4def_96d3_857a442d7195
39. mwff2ebcf1_dcf1_47b9_9cac_7306fc6f7f76: (nothing) => CRP [serum]
   rate = mw53ffe9e6_beef_45c4_90a5_a79197ed506e * Function_for_mwff2ebcf1_dcf1_47b9_9cac_7306fc6f7f76(mw53ffe9e6_beef_45c4_90a5_a79197ed506e, mw65c85954_5ca0_4df2_9e22_ff2aa3fbe3f1)
40. mw1c5a5ff7_5130_490f_a740_6a744ccf8a94: sgp130 [serum] <=> sgp130 [gut]
   modifiers: sgp130 [serum], sgp130 [gut]
   rate = mwc67e1333_079a_4bea_9b4f_0a1b15ddd7bb * mwbbbce920_e8dd_4320_9386_fc94bfb2fc99 - mwce10678d_8197_408c_ad47_1daec8104cd8 * mwd65b5b39_dc1b_4e77_a999_67277a880e5e
41. mw7b56053c_7256_4703_a8c3_4fd46b2c23d0: sgp130 [serum] <=> sgp130 [liver]
   modifiers: sgp130 [serum], sgp130 [liver]
   rate = mwc67e1333_079a_4bea_9b4f_0a1b15ddd7bb * mwbbbce920_e8dd_4320_9386_fc94bfb2fc99 - mwce10678d_8197_408c_ad47_1daec8104cd8 * mw147d30ec_478e_4090_b496_128a131d29eb
42. mw8be158f1_ea81_45bf_80d4_6e31cd83fe6c: sgp130 [gut] + sR_IL6 [gut] <=> sR_IL6_sgp130 [gut]
   modifiers: sR_IL6_sgp130 [gut], sR_IL6 [gut], sgp130 [gut]
   rate = mwe9501423_9fb4_494b_b5b6_288f3fcb17b5 * Function_for_mw8be158f1_ea81_45bf_80d4_6e31cd83fe6c(kgp130Off, kgp130On, mw6335d5d7_c7b0_4bc0_b883_f7ee4915c2c3, mw7becb5fe_8da8_4285_a821_0d77ad811b62, mwd65b5b39_dc1b_4e77_a999_67277a880e5e, mwe9501423_9fb4_494b_b5b6_288f3fcb17b5)
43. mwd77df15b_fed7_41a8_a3d6_b0f6c590c5f6: sR_IL6 [liver] + sgp130 [liver] <=> sR_IL6_sgp130 [liver]
   modifiers: sgp130 [liver], sR_IL6 [liver], sR_IL6_sgp130 [liver]
   rate = mw88ca8d9a_f5cf_41bf_9d9d_fc48f6e1a19e * Function_for_mwd77df15b_fed7_41a8_a3d6_b0f6c590c5f6(kgp130Off, kgp130On, mw147d30ec_478e_4090_b496_128a131d29eb, mw4638f126_8cb8_4021_ab41_6ae195743ba0, mw88ca8d9a_f5cf_41bf_9d9d_fc48f6e1a19e, mwab41493c_6349_45f1_a226_3030cfed0e06)
44. mw01babcdf_0f03_46b0_81b1_201cc846e361: sR_IL6_sgp130 [serum] <=> sR_IL6_sgp130 [gut]
   modifiers: sR_IL6_sgp130 [serum], sR_IL6_sgp130 [gut]
   rate = mwc67e1333_079a_4bea_9b4f_0a1b15ddd7bb * mw810ff751_fa4e_4143_bd50_169b3e325e1e - mwce10678d_8197_408c_ad47_1daec8104cd8 * mw6335d5d7_c7b0_4bc0_b883_f7ee4915c2c3
45. mwae5dbb44_7de5_46ab_8c20_ac4f8956b0f0: sR_IL6_sgp130 [serum] <=> sR_IL6_sgp130 [liver]
   modifiers: sR_IL6_sgp130 [serum], sR_IL6_sgp130 [liver]
   rate = mwc67e1333_079a_4bea_9b4f_0a1b15ddd7bb * mw810ff751_fa4e_4143_bd50_169b3e325e1e - mwce10678d_8197_408c_ad47_1daec8104cd8 * mwab41493c_6349_45f1_a226_3030cfed0e06
46. mw432fde6e_59ab_47f0_9fb1_086433a602e3: (nothing) => sR [serum]
   rate = mw53ffe9e6_beef_45c4_90a5_a79197ed506e * Function_for_mw432fde6e_59ab_47f0_9fb1_086433a602e3(mw53ffe9e6_beef_45c4_90a5_a79197ed506e, mwc4c58db7_5535_4590_aaa5_bbc8ed53cdab)
47. mw41c27823_d7ee_4554_9eac_3d5beec8e854: sR [serum] => (nothing)
   modifier: sR [serum]
   rate = mw53ffe9e6_beef_45c4_90a5_a79197ed506e * Function_for_mw41c27823_d7ee_4554_9eac_3d5beec8e854(mw30ae63db_6cd3_4b6f_93ad_3350cd360bcc, mw53ffe9e6_beef_45c4_90a5_a79197ed506e, mw88a75379_f9a1_4acc_baeb_94c32bb736a5)
48. mw50c6744c_e883_4612_8663_e38750cbad1b: (nothing) => sgp130 [serum]
   rate = mw53ffe9e6_beef_45c4_90a5_a79197ed506e * Function_for_mw50c6744c_e883_4612_8663_e38750cbad1b(mw1f41474c_c399_4a60_a53a_9926dd092e8d, mw53ffe9e6_beef_45c4_90a5_a79197ed506e)
49. mwb6a99eb5_ea4c_4733_98dd_1daf5ec6b0db: sgp130 [serum] => (nothing)
   modifier: sgp130 [serum]
   rate = mw53ffe9e6_beef_45c4_90a5_a79197ed506e * Function_for_mwb6a99eb5_ea4c_4733_98dd_1daf5ec6b0db(mw53ffe9e6_beef_45c4_90a5_a79197ed506e, mwbbbce920_e8dd_4320_9386_fc94bfb2fc99, mwbcb5a310_9b67_405e_89ec_43d25e8cc93d)
50. mw1ce0c484_681f_4d85_8ffe_392d0c100cfa: (nothing) => IL6 [gut]
   rate = mwe9501423_9fb4_494b_b5b6_288f3fcb17b5 * Function_for_mw1ce0c484_681f_4d85_8ffe_392d0c100cfa(mwa8d72918_f6c2_4d81_bf3b_fc2b464d5e69, mwe9501423_9fb4_494b_b5b6_288f3fcb17b5)
51. mwf913ea0b_785a_4701_ac91_b18ab5dd5a89: IL6 [gut] => (nothing)
   modifier: IL6 [gut]
   rate = mwe9501423_9fb4_494b_b5b6_288f3fcb17b5 * Function_for_mwf913ea0b_785a_4701_ac91_b18ab5dd5a89(mw06241335_b5f2_47ed_bdcc_ef77b68a2b98, mw2c9b0499_3325_4394_8af3_bbf653a944a0, mwe9501423_9fb4_494b_b5b6_288f3fcb17b5)
52. mw71d90b81_8211_4039_8807_12a7fe03206c: CRP [serum] => sR [serum] + CRP [serum]
   modifier: CRP [serum]
   rate = mw53ffe9e6_beef_45c4_90a5_a79197ed506e * Function_for_mw71d90b81_8211_4039_8807_12a7fe03206c(mw114aa90f_5f5b_4fe8_9406_361c8489b6a1, mw53ffe9e6_beef_45c4_90a5_a79197ed506e, mw5832a2dc_ee18_44df_aa59_ccb21cb74df2)
53. mwdf4ba845_7271_4ada_b43f_fdac83df3b5c: Ab [serum] <=> Ab [peripheral]
   modifiers: Ab [serum], Ab [peripheral]
   rate = mwf67caf9d_2f4b_4986_abf2_e6090bbb72ce * mwf345ed7a_0622_403c_b816_c8749a2c9ded - mw4aea26f6_8860_414c_97f5_40d325196f2e * mwbc2f5464_81e5_43fd_8b39_f5a2756af72f
54. mwb1879013_5fcd_490c_8b01_eaf84df15b9a: Ab [serum] + sR [serum] <=> Ab_sR [serum]
   modifiers: Ab_sR [serum], sR [serum], Ab [serum]
   rate = mw53ffe9e6_beef_45c4_90a5_a79197ed506e * Function_for_mwb1879013_5fcd_490c_8b01_eaf84df15b9a(mw1c4bc9c3_52ad_4ef7_bf7f_97b0e2101ead, mw1da111f2_a036_4392_8512_015005bdcbb7, mw30ae63db_6cd3_4b6f_93ad_3350cd360bcc, mw53ffe9e6_beef_45c4_90a5_a79197ed506e, mwa09d6284_843e_404e_abbb_052fbb535197, mwf345ed7a_0622_403c_b816_c8749a2c9ded)
55. mw30abb016_4300_4f40_a1b3_f865d0a45707: Ab_sR [serum] => (nothing)
   modifier: Ab_sR [serum]
   rate = mw53ffe9e6_beef_45c4_90a5_a79197ed506e * Function_for_mw30abb016_4300_4f40_a1b3_f865d0a45707(mw1da111f2_a036_4392_8512_015005bdcbb7, mw53ffe9e6_beef_45c4_90a5_a79197ed506e, mwbd1d5bc3_d4b9_4aec_9b86_6f776da20a30)
56. mwba7f4605_8571_439b_b3ab_eb0b43808db8: Ab [serum] => (nothing)
   modifier: Ab [serum]
   rate = mw53ffe9e6_beef_45c4_90a5_a79197ed506e * Function_for_mwba7f4605_8571_439b_b3ab_eb0b43808db8(mw53ffe9e6_beef_45c4_90a5_a79197ed506e, mwbd1d5bc3_d4b9_4aec_9b86_6f776da20a30, mwf345ed7a_0622_403c_b816_c8749a2c9ded)
57. mw8b4e96ed_0bcc_4ad6_b560_366e173a6e6b: Ab_sR [gut] => (nothing)
   modifier: Ab_sR [gut]
   rate = mwe9501423_9fb4_494b_b5b6_288f3fcb17b5 * Function_for_mw8b4e96ed_0bcc_4ad6_b560_366e173a6e6b(mw5d764bb8_5693_4ac8_9557_f65992cc5eb0, mwbd1d5bc3_d4b9_4aec_9b86_6f776da20a30, mwe9501423_9fb4_494b_b5b6_288f3fcb17b5)
58. mwa3cb4a9b_d628_4807_8847_bdcd9b40c7f1: Ab [gut] + sR [gut] <=> Ab_sR [gut]
   modifiers: Ab_sR [gut], sR [gut], Ab [gut]
   rate = mwe9501423_9fb4_494b_b5b6_288f3fcb17b5 * Function_for_mwa3cb4a9b_d628_4807_8847_bdcd9b40c7f1(mw1c4bc9c3_52ad_4ef7_bf7f_97b0e2101ead, mw5d764bb8_5693_4ac8_9557_f65992cc5eb0, mwa09d6284_843e_404e_abbb_052fbb535197, mwd31f52cc_04e7_40e0_885f_c7b2d9e62215, mwe9501423_9fb4_494b_b5b6_288f3fcb17b5, mwf7796221_1fea_4274_a93e_c00adbf5778c)
59. mw8fb6c0a7_b05d_4c2a_8866_77eb81f063d1: Ab [liver] + sR [liver] <=> Ab_sR [liver]
   modifiers: sR [liver], Ab [liver], Ab_sR [liver]
   rate = mw88ca8d9a_f5cf_41bf_9d9d_fc48f6e1a19e * Function_for_mw8fb6c0a7_b05d_4c2a_8866_77eb81f063d1(mw1c4bc9c3_52ad_4ef7_bf7f_97b0e2101ead, mw2e464cf3_a09c_4b7c_9f3c_06720016a48e, mw3667a5e1_02c9_44a0_acb4_b0431faa822d, mw88ca8d9a_f5cf_41bf_9d9d_fc48f6e1a19e, mwa09d6284_843e_404e_abbb_052fbb535197, mwf405687b_7401_44ec_a0d6_4a2b35c13e8a)
60. mw3e76b10b_5420_4828_8c70_b91b767132d0: Ab_sR [liver] => (nothing)
   modifier: Ab_sR [liver]
   rate = mw88ca8d9a_f5cf_41bf_9d9d_fc48f6e1a19e * Function_for_mw3e76b10b_5420_4828_8c70_b91b767132d0(mw88ca8d9a_f5cf_41bf_9d9d_fc48f6e1a19e, mwbd1d5bc3_d4b9_4aec_9b86_6f776da20a30, mwf405687b_7401_44ec_a0d6_4a2b35c13e8a)
61. mw131e3c9d_e77d_48c0_bdbb_77b2c10aaf3d: Ab [serum] <=> Ab [liver]
   modifiers: Ab [serum], Ab [liver]
   rate = mw640ca705_e089_4c64_a5f4_9562317e8c76 * mwf345ed7a_0622_403c_b816_c8749a2c9ded - mw43ccad8c_cabf_4eaf_90d5_e06ae43be2cb * mw3667a5e1_02c9_44a0_acb4_b0431faa822d
62. mw14940d1f_6a1f_47cb_8170_801ba645f4c1: Ab [serum] <=> Ab [gut]
   modifiers: Ab [serum], Ab [gut]
   rate = mw9f83bdd3_3aa1_47ff_abd6_54e5ce60704a * mwf345ed7a_0622_403c_b816_c8749a2c9ded - mwa071fdbe_d498_4620_a7a4_940aa31c8161 * mwf7796221_1fea_4274_a93e_c00adbf5778c
63. mwa2f4d966_ae2c_4ed2_b522_12755f12ff15: Ab_sR [serum] <=> Ab_sR [liver]
   modifiers: Ab_sR [serum], Ab_sR [liver]
   rate = mw640ca705_e089_4c64_a5f4_9562317e8c76 * mw1da111f2_a036_4392_8512_015005bdcbb7 - mw43ccad8c_cabf_4eaf_90d5_e06ae43be2cb * mwf405687b_7401_44ec_a0d6_4a2b35c13e8a
64. mw700e677e_d3b6_4a97_991f_279605a9abeb: Ab_sR [serum] <=> Ab_sR [gut]
   modifiers: Ab_sR [serum], Ab_sR [gut]
   rate = mw9f83bdd3_3aa1_47ff_abd6_54e5ce60704a * mw1da111f2_a036_4392_8512_015005bdcbb7 - mwa071fdbe_d498_4620_a7a4_940aa31c8161 * mw5d764bb8_5693_4ac8_9557_f65992cc5eb0
65. mw2ae288ab_7d03_4a84_a024_c711ad2b77e6: Ab [liver] => (nothing)
   modifier: Ab [liver]
   rate = mw88ca8d9a_f5cf_41bf_9d9d_fc48f6e1a19e * Function_for_mw2ae288ab_7d03_4a84_a024_c711ad2b77e6(mw3667a5e1_02c9_44a0_acb4_b0431faa822d, mw88ca8d9a_f5cf_41bf_9d9d_fc48f6e1a19e, mwbd1d5bc3_d4b9_4aec_9b86_6f776da20a30)